5,7-dimethoxyflavone
Oncorhynchus mykiss, Comparative Toxicogenomics Database, MeSH C060298

Interactions in context:
- 5,7-dimethoxyflavone inhibits the reaction [Benzo(a)pyrene results in increased expression of CYP1A protein] (PMID 17583686)
